Pathway figure: Transcriptome analysis reveals disruption of circadian rhythms in late gestation dairy cows may increase risk for fatty liver and reduced mammary remodeling
Paper: Transcriptome analysis reveals disruption of circadian rhythms in late gestation dairy cows may increase risk for fatty liver and reduced mammary remodeling. Theresa Casey, et al. Physiol Genomics. 2021 Nov 1;53(11):441-455. PMC8616597, F3
Candidate Homo sapiens genes, from OCR of the figure and alias matching: ADRB2, CRY2, PER1

Caption: Impact of 14 days of circadian disruption on hepatic transcriptome signatures of late gestation dry dairy cows. Functional annotation and pathway analysis of the 834 genes differentially expressed in liver between control (CON, n = 6) and phase-shifted (PS, n = 6) treated cows at P < 0.05 found that genes downregulated (green) by circadian rhythm disruption enriched cholesterol efflux and constituent of ribosome. Whereas genes that were upregulated (red) in PS cattle enriched cholesterol, fatty acid and phospholipid biosynthesis, unfolded protein binding, endoplasmic reticulum (ER) stress, would healing, and inflammatory response. Also upregulated were the core clock genes PER1 and CRY2, and the β-adrenergic receptor, ADRB2.
